MNXR175349: CDPREDUCT-RXN.c

Reaction: CDP + H(+) + Red-Thioredoxin = dCDP + Ox-Thioredoxin + H2O
Mass and charge balanced.
Compounds:
- CDP (MNXM1102191; chebi:58069), C9H12N3O11P2, charge -3, SMILES NC1=NC(=O)N([C@@H]2O[C@H](COP(=O)([O-])OP(=O)([O-])[O-])[C@@H](O)[C@H]2O)C=C1
- H(+) (MNXM1; mnx:PROTON), H, charge 1, SMILES [H+]
- Red-Thioredoxin (MNXM741336; seedM:cpd28060), C10H14N4O4S2*4, charge 0, SMILES [*][NH2+]C(C[S-])C(=O)NC([*])C(=O)NC([*])C(=O)NC(CS)C([*])=O
- dCDP (MNXM411; chebi:58593), C9H12N3O10P2, charge -3, SMILES NC1=NC(=O)N([C@H]2C[C@H](O)[C@@H](COP(=O)([O-])OP(=O)([O-])[O-])O2)C=C1
- Ox-Thioredoxin (MNXM729080; seedM:cpd27735), C10H13N4O4S2*4, charge 1, SMILES [*][NH2+]C1CSSCC(C([*])=O)NC(=O)C([*])NC(=O)C([*])NC1=O
- H2O (WATER; mnx:WATER), H2O, charge 0, SMILES [H]O[H]
EC numbers: 1.17.4.1 (ribonucleoside-diphosphate reductase)

The same reaction in each source database:
- ModelSEED rxn19277 (CDPREDUCT-RXN.c): H2O + dCDP + Ox-Thioredoxin = CDP + Red-Thioredoxin
- ModelSEED rxn27749 (CDPREDUCT-RXN.d): H2O + dCDP + Ox-Thioredoxin = CDP + Red-Thioredoxin
